One subsystem of OptFlux repository model iVS941, a genome-scale metabolic model of Methanosarcina acetivorans C2A: 43 reactions and 21 genes.
The model file names no subsystems; reactions are grouped by the subsystem or pathway that their identifiers have in BiGG, VMH, KEGG or MetaCyc, so a group may be only a fragment of its pathway.

- Adenine + H + H2O => Hypoxanthine + Ammonium in the cytosol. adenine deaminase (EC 3.5.4.2), encoded by ade.
- Hypoxanthine + 5 Phospho alpha D ribose 1 diphosphate => IMP + Diphosphate in the cytosol. hypoxanthine phosphoribosyltransferase Hypoxanthine (EC 2.4.2.8), encoded by MA1687 or MA_RS23895.
- AMP + ATP <=> 2 ADP in the cytosol. adenylate kinase (EC 2.7.4.3), encoded by MA_RS05715.
- AMP + GTP <=> ADP + GDP in the cytosol. adentylate kinase GTP (EC 2.7.4.10, 2.7.4.4), encoded by MA_RS05715.
- AMP + ITP <=> ADP + IDP in the cytosol. adentylate kinase ITP, encoded by MA_RS05715.
- ATP => cAMP + Diphosphate in the cytosol. adenylate cyclase (EC 4.6.1.1), encoded by cyaB.
- Adenosine + ATP => ADP + AMP + H in the cytosol. adenosine kinase (EC 2.7.1.20, 2.7.1.74), encoded by MA_RS05715.
- Adenine + 5 Phospho alpha D ribose 1 diphosphate => AMP + Diphosphate in the cytosol. adenine phosphoribosyltransferase (EC 2.4.2.7, 2.4.2.8), encoded by hpt.
- Cytosine + H + H2O => Ammonium + Uracil in the cytosol. Cytosine deaminase (EC 3.5.4.1), encoded by MA_RS13305 or MA_RS12135.
- Deoxyuridine + Phosphate <=> 2 Deoxy D ribose 1 phosphate + Uracil in the cytosol. deoxyuridine phosphorylase (EC 2.4.2.1, 2.4.2.2, 2.4.2.3), encoded by MA_RS16920.
- Phosphate + Thymidine <=> 2 Deoxy D ribose 1 phosphate + Thymine in the cytosol. thymidine phosphorylase (EC 2.4.2.2, 2.4.2.4), encoded by MA_RS16920.
- ATP + CMP <=> ADP + CDP in the cytosol. cytidylate kinase CMP (EC 2.7.4.14, 2.7.4.25), encoded by cmk.
- ATP + CDP <=> ADP + CTP in the cytosol. nucleoside diphosphate kinase ATP CDP (EC 2.7.4.6), encoded by ndk.
- CTP + H2O => CDP + H + Phosphate in the cytosol. nucleoside triphosphatase CTP (EC 3.6.1.15, 3.6.1.5), encoded by MA_RS19310.
- CDP + Reduced thioredoxin => dCDP + H2O + Oxidized thioredoxin in the cytosol. ribonucleoside diphosphate reductase CDP (EC 1.17.4.1), encoded by MA_RS08635.
- ATP + dCMP <=> ADP + dCDP in the cytosol. cytidylate kinase dCMP (EC 2.7.4.13, 2.7.4.14, 2.7.4.25), encoded by cmk.
- ATP + dCDP <=> ADP + dCTP in the cytosol. nucleoside diphosphate kinase ATP dCDP (EC 2.7.4.6), encoded by ndk.
- dCTP + H + H2O => dUTP + Ammonium in the cytosol. dCTP deaminase (EC 3.5.4.13), encoded by MA_RS21355 and MA_RS02305.
- ATP + dUDP <=> ADP + dUTP in the cytosol. nucleoside diphosphate kinase ATP dUDP (EC 2.7.4.6), encoded by ndk.
- CTP + Reduced thioredoxin => dCTP + H2O + Oxidized thioredoxin in the cytosol. ribonucleoside triphosphate reductase CTP (EC 1.17.4.2), encoded by nrdD.
- ATP + dAMP <=> ADP + dADP in the cytosol. deoxyadenylate kinase (EC 2.7.4.11, 2.7.4.13, 2.7.4.3), encoded by MA_RS05715.
- ATP + dADP <=> ADP + dATP in the cytosol. nucleoside diphosphate kinase ATP dADP (EC 2.7.4.6), encoded by ndk.
- Guanine + H + H2O => Ammonium + Xanthine in the cytosol. guanine deaminase (EC 3.5.4.3), encoded by MA_RS17790.
- 5 Phospho alpha D ribose 1 diphosphate + Xanthine => Diphosphate + Xanthosine 5 phosphate in the cytosol. xanthine phosphoribosyltransferase (EC 2.4.2.22, 2.4.2.8), encoded by MA1687 or MA_RS23895.
- Guanine + 5 Phospho alpha D ribose 1 diphosphate => GMP + Diphosphate in the cytosol. guanine phosphoribosyltransferase (EC 2.4.2.22, 2.4.2.7, 2.4.2.8), encoded by MA1687 or MA_RS23895 or hpt.
- ATP + GMP <=> ADP + GDP in the cytosol. guanylate kinase GMP ATP (EC 2.7.4.8), no gene assigned.
- ATP + GDP <=> ADP + GTP in the cytosol. nucleoside diphosphate kinase ATP GDP (EC 2.7.4.6), encoded by ndk.
- ATP + UDP <=> ADP + UTP in the cytosol. nucleoside diphosphate kinase ATP UDP (EC 2.7.4.6), encoded by ndk.
- Reduced thioredoxin + UTP => dUTP + H2O + Oxidized thioredoxin in the cytosol. ribonucleoside triphosphate reductase UTP (EC 1.17.4.2), encoded by nrdD.
- GTP + H2O => GDP + H + Phosphate in the cytosol. nucleoside triphosphatase GTP (EC 3.6.1.15, 3.6.1.5, 3.6.5.1), encoded by MA_RS19310.
- ADP + Reduced thioredoxin => dADP + H2O + Oxidized thioredoxin in the cytosol. ribonucleoside diphosphate reductase ADP (EC 1.17.4.1), encoded by MA_RS08635.
- GDP + Reduced thioredoxin => dGDP + H2O + Oxidized thioredoxin in the cytosol. ribonucleoside diphosphate reductase GDP (EC 1.17.4.1), encoded by MA_RS08635.
- ATP + dGDP <=> ADP + dGTP in the cytosol. nucleoside diphosphate kinase ATP dGDP (EC 2.7.4.6), encoded by ndk.
- dGTP + H2O => dGDP + H + Phosphate in the cytosol. nucleoside triphosphatase dGTP (EC 3.6.1, 3.6.1.15), encoded by MA_RS19310.
- Reduced thioredoxin + UDP => dUDP + H2O + Oxidized thioredoxin in the cytosol. ribonucleoside diphosphate reductase UDP (EC 1.17.4.1), encoded by MA_RS08635.
- ATP + dUMP <=> ADP + dUDP in the cytosol. uridylate kinase dUMP (EC 2.7.4.13, 2.7.4.4, 2.7.4.9), encoded by pyrH.
- ATP + Reduced thioredoxin => dATP + H2O + Oxidized thioredoxin in the cytosol. ribonucleoside triphosphate reductase ATP (EC 1.17.4.2), encoded by nrdD.
- GTP + Reduced thioredoxin => dGTP + H2O + Oxidized thioredoxin in the cytosol. ribonucleoside triphosphate reductase GTP (EC 1.17.4.2), encoded by nrdD.
- ATP + Thymidine => ADP + dTMP + H in the cytosol. thymidine kinase ATP thymidine (EC 2.7.1.145, 2.7.1.21), encoded by tmk.
- ATP + dTMP <=> ADP + dTDP in the cytosol. dTMP kinase (EC 2.7.4.12, 2.7.4.13, 2.7.4.9), encoded by tmk.
- ATP + dTDP <=> ADP + dTTP in the cytosol. nucleoside diphosphate kinase ATP dTDP (EC 2.7.4.6), encoded by ndk.
- dUMP + 5 10 Methylenetetrahydrofolate => 7 8 Dihydrofolate + dTMP in the cytosol. thymidylate synthase (EC 2.1.1.45), encoded by MA_RS09490 or MA_RS23685.
- ATP + UMP <=> ADP + UDP in the cytosol. UMP kinase (EC 2.7.4.14, 2.7.4.22, 2.7.4.4), encoded by cmk.

Subsystem: Nucleotide Salvage Pathway